pyrithione
Ovis aries, Comparative Toxicogenomics Database, MeSH C008704

Interactions in context:
- [zinc chloride co-treated with pyrithione] inhibits the reaction [lipopolysaccharide, Escherichia coli O111 B4 results in increased activity of CASP3 protein] (PMID 21239534)
- [zinc chloride co-treated with pyrithione] inhibits the reaction [lipopolysaccharide, Escherichia coli O111 B4 results in increased activity of CASP7 protein] (PMID 21239534)
- [zinc chloride co-treated with pyrithione] inhibits the reaction [lipopolysaccharide, Escherichia coli O111 B4 results in increased expression of SLC39A14 mRNA] (PMID 21239534)
